Curated lipid reactions of one Mus musculus enzyme (SwissLipids):

- 2 [Fe(II)-cytochrome b5] + 2 H(+) + O2 + octadecanoyl-CoA => (9Z)-octadecenoyl-CoA + 2 [Fe(III)-cytochrome b5] + 2 H2O [RHEA:19722]

Together, these records describe Scd4 (Stearoyl-CoA desaturase 4, Q6T707), Mus musculus.